MNXR170010: reaction in the MetaNetX namespace

Reaction: reduced [NADPH--hemoprotein reductase] + 17alpha-hydroxyprogesterone + O2 = oxidized [NADPH--hemoprotein reductase] + 16alpha,17alpha-dihydroxyprogesterone + H2O
Not balanced or not checked.

The same reaction in each source database:
- Rhea 53216: 17alpha-hydroxyprogesterone + reduced [NADPH--hemoprotein reductase] + O2 = 16alpha,17alpha-dihydroxyprogesterone + oxidized [NADPH--hemoprotein reductase] + H2O + H(+)
